oleate hydratase
EC 4.2.1.53
Class: Lyases > Carbon-oxygen lyases > Hydro-lyases
Systematic name: (R)-10-hydroxystearate 10-hydro-lyase (oleate-forming)
Also called: (R)-10-hydroxystearate 10-hydro-lyase

Reaction:
* (R)-10-hydroxystearate = oleate + H2O

Reactions in KEGG:
* (R)-10-Hydroxystearate <=> (9Z)-Octadecenoic acid + H2O (R02813)

Substrates:
* (R)-10-hydroxystearate

Products:
* oleate; H2O

Comment:
* Acts on a number of 10-hydroxy acids.

Orthologs:
* oleate hydratase (ohyA, sph, K10254)

History:
* EC 4.2.1.53 created 1972

References:
* Davis EN et al. Microbial hydration of cis-9-alkenoic acids. Lipids 4:356-62 (1969) PMID:5823715
* Gotouda H et al. The mechanism of experimental adipocere formation: hydration and dehydrogenation in microbial synthesis of hydroxy and oxo fatty acids. Forensic Sci Int 37:249-57 (1988) PMID:3410394
* Niehaus WG Jr et al. Stereospecific hydration of the delta-9 double bond of oleic acid. J Biol Chem 245:3790-7 (1970) PMID:5492948
